RHEA:66152: noradrenaline + acetyl-CoA = N-acetylnoradrenaline + CoA + H(+)

Left side:
- noradrenaline [noradrenaline(1+)]: CHEBI:166902; formula C8H12NO3, charge 1; SMILES [NH3+]CC(O)c1ccc(O)c(O)c1
- acetyl-CoA [acetyl-CoA(4−)]: CHEBI:57288; formula C23H34N7O17P3S, charge -4; SMILES CC(=O)SCCNC(=O)CCNC(=O)[C@H](O)C(C)(C)COP(=O)([O-])OP(=O)([O-])OC[C@H]1O[C@@H](n2cnc3c(N)ncnc32)[C@H](O)[C@@H]1OP(=O)([O-])[O-]
Right side:
- N-acetylnoradrenaline: CHEBI:166875; formula C10H13NO4, charge 0; SMILES CC(=O)NCC(O)c1ccc(O)c(O)c1
- CoA [coenzyme A(4−)]: CHEBI:57287; formula C21H32N7O16P3S, charge -4; SMILES CC(C)(COP(=O)([O-])OP(=O)([O-])OC[C@H]1O[C@@H](n2cnc3c(N)ncnc32)[C@H](O)[C@@H]1OP(=O)([O-])[O-])[C@@H](O)C(=O)NCCC(=O)NCCS
- H(+) [hydron]: CHEBI:15378; formula H, charge 1; SMILES [H+]
Reaction SMILES (left to right): [NH3+]CC(O)C1=CC(O)=C(O)C=C1.CC(=O)SCCNC(=O)CCNC(=O)[C@H](O)C(C)(C)COP(=O)([O-])OP(=O)([O-])OC[C@H]1O[C@@H](N2C=NC3=C2N=CN=C3N)[C@H](O)[C@@H]1OP(=O)([O-])[O-]>>CC(=O)NCC(O)C1=CC(O)=C(O)C=C1.CC(C)(COP(=O)([O-])OP(=O)([O-])OC[C@H]1O[C@@H](N2C=NC3=C2N=CN=C3N)[C@H](O)[C@@H]1OP(=O)([O-])[O-])[C@@H](O)C(=O)NCCC(=O)NCCS.[H+]
Status: approved, chemically balanced.
Gene Ontology function: GO:0004059 aralkylamine N-acetyltransferase activity
Specific form of: a 2-arylethylamine + acetyl-CoA = an N-acetyl-2-arylethylamine + CoA + H(+) (RHEA:20497)

Literature: PMID:25406072
